Target: NKX2-3
Organism: Homo sapiens
Identifier: Q8TAU0
Protein name: Homeobox protein Nkx-2.3

Regulation collected from pathway and interaction resources:
E2F4 (Transcription factor E2F4) regulates transcription of NKX2-3 [HTRIdb; PMID 17531812]

Intercellular roles and location: intracellular, transmembrane